Pathway figure: Industrial yeast Pichia pastoris is converted from a heterotroph into an autotroph capable of growth on CO2
Paper: The industrial yeast Pichia pastoris is converted from a heterotroph into an autotroph capable of growth on CO2. Thomas Gassler, et al. Nat Biotechnol. ;38(2):210-216. PMC7008030, F1
Text mining of the figure suggests these Homo sapiens genes: AOX1, RASA1

Caption: (a) Wild type P. pastoris uses methanol (MeOH) for biomass generation in the assimilatory branch of the methanol utilization by fixation of formaldehyde (FA) to xylulose-5-phosphate (Xu5P) which is regenerated in the xylulose monophosphate (XuMP) cycle (purple pathway) and as an energy source in the dissimilatory branch (pink pathway) by oxidation to carbon dioxide (CO2) under formation of NADH. (b) In an engineered strain methanol assimilation is blocked by deletion of dihydroxyacetone synthase (DAS1 and DAS2) and a Calvin-Benson-Bassham (CBB) cycle is integrated. Additionally the alcohol oxidase 1 gene (AOX1) was deleted. RuBisCO carboxylates ribulose-1,5-bisphosphate (RuBP) which is regenerated in the CBB cycle; abbreviations: alcohol oxidase (Aox), formaldehyde dehydrogenase (Fld1), S-formylglutathione hydrolase (Fgh1), formate dehydrogenase (Fdh1), ribulose-1,5-bisphosphate carboxylase/oxygenase (RuBisCO), dihydroxyacetone (DHA), glyceraldehyde-3-phosphate (GAP), 3-phosphoglycerate (3PGA), glutathione (GSH), ribulose-1,5-bisphosphate (RuBP); A detailed depiction of the two pathways including all involved enzymes is given in .
